EC 2.5.1.132: 3-deoxy-D-glycero-D-galacto-nononate 9-phosphate synthase

Other names: 2-keto-3-deoxy-D-glycero-D-galacto-9-phosphonononic acid synthase; KDN 9-P synthase
Class: Transferases (EC 2.-.-.-) > Transferring alkyl or aryl groups, other than methyl groups (EC 2.5.-.-) > Transferring alkyl or aryl groups, other than methyl groups (EC 2.5.1.-)
Reaction catalysed:
- aldehydo-D-mannose 6-phosphate + phosphoenolpyruvate + H2O = 3-deoxy-D-glycero-beta-D-galacto-non-2-ulopyranosonate 9-phosphate + phosphate
Rhea reactions: aldehydo-D-mannose 6-phosphate + phosphoenolpyruvate + H2O = 3-deoxy-D-glycero-beta-D-galacto-non-2-ulopyranosonate 9-phosphate + phosphate (RHEA:49200)
Comments:
- The enzyme participates in the biosynthesis of the sialic acid 3-deoxy-D-glycero-D-galacto-nononate (KDN).
- The human sialic acid synthase (EC 2.5.1.57) is also able to catalyze the reaction.
- KDN is abundant in extracellular glycoconjugates of lower vertebrates such as fish and amphibians, but is also found in the capsular polysaccharides of bacteria that belong to the Bacteroides genus.

Swiss-Prot proteins (2 in 2 organisms):
- Drosophila melanogaster (Fruit fly): Nans (Q9VG74)
- Homo sapiens (Human): NANS (Q9NR45)
